Disease: Craniodiaphyseal dysplasia
KEGG disease H02609
Category: Musculoskeletal disease

Craniodiaphyseal dysplasia (CDD) is an autosomal dominant sclerotic bone disorder characterized by distinctive facial dysmorphism-prominent zygomatic bones, broadening of the center of the face, hypertelorism, a small upturned tip of the nose, prominent jaw, and open mouth. Mutations preventing the secretion of SOST have been identified as being responsible for CDD.

[Genes]
- SOST (sclerostin)

[Pathways]
- Wnt signaling pathway (hsa04310)

[Networks]
- WNT signaling (nt06505)

[Classification]
- Human diseases in ICD-11 classification > 15 Diseases of the musculoskeletal system or connective tissue > Osteopathies or chondropathies > FB80  Certain specified disorders of bone density or structure
- Pathway-based classification of diseases > Signal transduction > nt06505  WNT signaling

[Cross-references]
- ICD-11: FB80.3
- MeSH: D010009 C567275
- OMIM: 122860

[References]
- Kim SJ et al. Identification of signal peptide domain SOST mutations in autosomal dominant craniodiaphyseal dysplasia. Hum Genet 129:497-502 (2011) doi:10.1007/s00439-011-0947-3
- Bieganski T et al. A boy with severe craniodiaphyseal dysplasia and apparently normal mother. Am J Med Genet A 143A:2435-43 (2007) doi:10.1002/ajmg.a.31938
